(LAraf)3 (Xyl)4
KEGG glycan G06667

## Properties
Mass: 942.8
Composition: (LAraf)3 (Xyl)4

## Cross-references
CCSD
GlyTouCan: G84874RW
JCGGDB: JCGG-STR012628
